MNXR169265: very-long-chain 3-oxoacyl-CoA reductase

Reaction: a very-long-chain 3-oxoacyl-CoA (MNXM148558) + NADPH (MNXM738702) = NADP(+) (MNXM5) + a (3R)-3-hydroxyacyl-CoA (MNXM731619)
Not balanced or not checked.
EC numbers: 1.1.1.330 (very-long-chain 3-oxoacyl-CoA reductase)

The same reaction in each source database:
- Rhea 48680: a very-long-chain (3R)-3-hydroxyacyl-CoA + NADP(+) = a very-long-chain 3-oxoacyl-CoA + NADPH + H(+)
